Relations of Homo sapiens ADH1A in KEGG, through Pathway Commons
These relations were computed from reaction records, so a cited paper may support only one of the underlying steps.

ADH1A catalyses a step that follows the step catalysed by DERA; LDHD.
ADH1A catalyses a step that precedes the step catalysed by DERA; LDHD.